PDGF-BB (Platelet-derived growth factor)
Signalling relations curated in SPIKE. Organism: Homo sapiens.
Homodimer of Platelet-derived growth factor B

- Complex with members: PDGFB